# central kinetochore subunit Mis15/CHL4
KEGG ortholog K11551
Symbol: MIS15, CHL4

## Functional classification
  KEGG Orthology (KO) > Brite Hierarchies > Protein families: genetic information processing > Chromosome and associated proteins
  Chromosome and associated proteins > Eukaryotic type > Centromeric chromatin formation proteins > Kinetochore proteins > Mis6 complex

## Genes in model organisms
  Saccharomyces cerevisiae (budding yeast): CHL4
  Schizosaccharomyces pombe (fission yeast): mis15

## References
  Shiroiwa Y et al. Mis17 is a regulatory module of the Mis6-Mal2-Sim4 centromere complex that is required for the recruitment of CenH3/CENP-A in fission yeast. PLoS One 6:e17761 (2011) doi:10.1371/journal.pone.0017761
  Hayashi A et al. Reconstruction of the kinetochore during meiosis in fission yeast Schizosaccharomyces pombe. Mol Biol Cell 17:5173-84 (2006) doi:10.1091/mbc.E06-05-0388
  Hayashi T et al. Mis16 and Mis18 are required for CENP-A loading and histone deacetylation at centromeres. Cell 118:715-29 (2004) doi:10.1016/j.cell.2004.09.002
